Protein-protein network of the 186 exposure genes
A blood RNA transcript signature for TB exposure in household contacts. Philip Kam Weng Kwan, et al. BMC Infect Dis. 2020;20:403. PMC7282166, F1

Protein-protein network of the 186 exposure genes. Each circle represents a protein encoded by a gene. Colors were assigned proteins that belong to three overrepresented pathways relevant to TB infection. Type 1 interferon signaling pathway (red circles: IFI6, IFITM2, IRF7, ISG15, OASL, RSAD2, XAF1); Inflammatory response (blue circles: CLEC7A, CLU, CXCL1, CXCL5, FFAR2, FPR1, IL1R1, IL1RN, PF4, PF4V1, PLSCR1, PPBP, TNFAIP6, TPST10); Neutrophil mediated immunity (green circles: ANXA3, CEACAM3, CXCL1, CXCL5, CXCR1, FCGR2A, FCGR3B, FOLR3, FPR1, GPR97, PGLYRP1, PPBP, RAP1A, SLPI, TNFAIP6)

Automatic matches of the figure's words to Homo sapiens gene names (unchecked): HLA-DRB1, ADM, CLU, GNAL, SYT2, RAN, SLPI, OSM, NAMPT, DUSP2, GYPC
